Protein: KLF4 (KLF transcription factor 4)
Species: Homo sapiens
Database: PhosphoSitePlus regulatory sites
Protein type: C2H2-type zinc finger protein; DNA-binding; Transcription factor
UniProt: O43474

Modified sites with a known effect (2):
- S234 phosphorylation: GKFVLKAsLSAPGSE | function: protein stabilization; molecular association, regulation; ubiquitination | process: carcinogenesis, induced | protein binding: TRAF6 (induced) | PMID 31281496
- K278 sumoylation: PRTCPKIkQEAVSSC | process: cell differentiation, induced; transcription, inhibited | PMID 23515309
